Target: STX1B
Organism: Homo sapiens
Identifier: P61266
Protein name: Syntaxin-1B

Regulation collected from pathway and interaction resources:
1. Binding partners, no direction known: FBXO28 [HINT, HuRI, IntAct; PMID 38225382, 32296183]; SNAP23 [HINT, Lit-BM-17; PMID 12651853, 26359495]; STXBP1 [HPRD, KEGG; PMID 12093152]; VAMP1 [HINT, HPRD, HuRI; PMID 12093152]; VAMP2 [HINT, HPRD, HuRI, IntAct, KEGG; PMID 12093152, 38225382, 32296183]

Intercellular roles and location: intracellular, transmembrane, transmembrane predicted